MIBiG BGC0001156: platencin

Organism: Streptomyces platensis (NCBI taxon 58346)
Biosynthetic class: terpene, Diterpene (prenyltransferases PtnT4; synthases ADD83014.1, ADD83004.1)
Locus: GQ398492.1, positions 2491-38278. Evidence linking the locus to the compound: Knock-out studies; Heterologous expression
Annotation: completeness complete, quality questionable.

Compounds
- platencin: C24H27NO6, 425.1838 Da; SMILES C[C@@]1(C2C[C@@H]3CC[C@]2(CC3=C)C=CC1=O)CCC(=O)NC4=C(C=CC(=C4O)C(=O)O)O; bioactivity: antibacterial; structure evidence: NMR; Mass spectrometry; Total synthesis; database ids pubchem:44450228

Genes, in cluster order
- ADD83002.1: PtnO1. predicted role: biosynthetic, additional; domain order PKS_KR
- ADD83017.1: PtnU1
- ADD82990.1: PtnA1
- ADD83018.1: PtnU2
- ADD83013.1: PtnR2
- ADD82997.1: PtnD
- ADD82991.1: PtnA2. predicted role: biosynthetic, additional; domain order AMP-binding
- ADD83019.1: PtnU3
- ADD82998.1: PtnH
- ADD83014.1: PtnT1
- ADD83003.1: PtnO2. predicted role: biosynthetic, additional; domains p450
- ADD83015.1: PtnT2
- ADD83004.1: PtnO6. predicted role: biosynthetic, additional; domain order TauD
- PtnT4 (ADD83016.1): GGPP synthease. role: precursor biosynthesis
- PtnM1 (ADD82999.1): HMBDP reductase. role: precursor biosynthesis
- PtnM2 (ADD83000.1): HMBDP synthase. role: precursor biosynthesis
- PtnM3 (ADD83001.1): DXP synthase. role: precursor biosynthesis; domains DXP_synthase_N, TPP_enzyme_C
- PtnB1 (ADD82993.1): ADHOHP synthase. role: precursor biosynthesis
- PtnB2 (ADD82994.1): 3,4-AHBA synthase. role: precursor biosynthesis
- ADD82995.1: PtnB3. predicted role: other
- ADD82996.1: PtnC
- ADD83008.1: PtnP1. predicted role: biosynthetic, additional
- ADD83009.1: PtnP2. predicted role: biosynthetic, additional
- ADD83005.1: PtnO7. predicted role: biosynthetic, additional; domain order PKS_KR
- ADD83012.1: PtnR1. predicted role: regulatory
- ADD83006.1: PtnO8. predicted role: biosynthetic, additional; domain order PKS_KR
- ADD83020.1: PtnU4. predicted role: biosynthetic, additional
- ADD82992.1: PtnA3. predicted role: biosynthetic, additional; domain order AMP-binding
- ADD83010.1: PtnP3. predicted role: biosynthetic, additional; domain order PKS_KS(Iterative-KS)
- ADD83011.1: PtnP4. predicted role: transport
- ADD83007.1: PtnO9

References: PMID 20232845, PMID 21825154, PMID 23157615, doi:10.1128/AAC.01358-08, doi:10.2147/idr.s25076